Candidate Homo sapiens genes, from OCR of the figure and alias matching: HMGB1, TLR4, APC, PTEN, IL10

Caption: In response to ER stress, ER stress transducers (IRE1 and PERK) facilitated the MVBs formation and boosted the EVs-mediated release of HMGB1, HPSs, ceramide, and miRNA. And HMGB1 has been reported to suppressed anti-tumor immune response by promoting the N2 polarization of neutrophils via activating the NF-κB pathway. Moreover, HMGB1 has an inhibitory effect on CD8+ T cells by stimulating the expansion of the TIM-1+Breg cells and increasing the expression of IL-10 through the MAPK and TLR 2/4 pathways. Exosomal HSP90, HSP70, and HSP60 have been indicated to promote the chemotherapy resistance of cancer cells. Nevertheless, Hsp72 activates the effect of NK cells, simultaneously promoting the release of inflammatory factors in APCs to stimulate the anti-cancer response. C24:1 and C18:0 ceramides promote chemoresistance in multiple cancer while alpha-galactosylceramide enhances T-cell-mediated anti-cancer response through the activated effect of dendritic cells. miR-23a-3p decreases the production of IL-2 and recedes the function of CD8+ T cells by inhibiting PTEN and then increasing the AKT-mediated PD-L1 expression in macrophages.
Paper: Extracellular vesicles and immunogenic stress in cancer. Qi Wu, et al. Cell Death Dis. 2021 Oct;12(10):894. PMC8486873, F2
Pathway figure: ER stress regulate the secretion of EVs which contained immunomodulatory factors
